# MLL3 complex
Type: complex
Organism: Homo sapiens
Identifier: SIGNOR-C446
Members: KMT2C, MLL/SET subcomplex

Curated causal relations that act on it:
1. KMT2C (Histone-lysine N-methyltransferase 2C) is a component of MLL3 complex (complex).
  Evidence (PMID 34156443; Homo sapiens): MLL3/KMT2C and MLL4/KMT2D are two paralogous histone modifiers that belong to the SET1/MLL (also named COMPASS) family of lysine methyltransferases and play critical roles in enhancer-regulated gene activation. MLL3 and MLL4 form identical multi-protein complexes for modifying mono-methylation of histone H3 lysine 4 (H3K4) at enhancers, which together with the p300/CBP-mediated H3K27 acetylation can generate an active enhancer landscape for long-range target gene activation.
2. MLL/SET subcomplex (complex: RBBP5, DPY30, SETD1B, Set1-Ash2 HMT complex) is a component of MLL3 complex (complex).
  Evidence (PMID 34156443; Homo sapiens): MLL3/KMT2C and MLL4/KMT2D are two paralogous histone modifiers that belong to the SET1/MLL (also named COMPASS) family of lysine methyltransferases and play critical roles in enhancer-regulated gene activation. MLL3 and MLL4 form identical multi-protein complexes for modifying mono-methylation of histone H3 lysine 4 (H3K4) at enhancers, which together with the p300/CBP-mediated H3K27 acetylation can generate an active enhancer landscape for long-range target gene activation.